chlorophyll a biosynthesis III

Organisms with evidence: Synechocystis sp. PCC 6803, Chlorobaculum tepidum TLS, Rhodobacter capsulatus, Avena sativa, Arabidopsis thaliana
Source: MetaCyc

Reactions in order:
1. 3,8-divinyl chlorophyllide a + 2 reduced ferredoxin [iron-sulfur] cluster + 2 H+ => chlorophyllide a + 2 oxidized ferredoxin [iron-sulfur] cluster (EC 1.3.7.13; RXN-17491)
   enzyme: divinyl chlorophyllide a 8-vinyl-reductase (ferredoxin) [Synechocystis sp. PCC 6803], encoded by bciB (P74473); cofactors: FAD, a [4Fe-4S] iron-sulfur cluster
   enzyme: 3,8-divinyl chlorophyllide a 8-vinyl-reductase (ferredoxin) [Chlorobium tepidum], encoded by bchZ (Q8KAN1) + bchY (Q8KBG1) + bchX (Q8KCJ6); cofactors: a [4Fe-4S] iron-sulfur cluster
   enzyme: 3,8-divinyl chlorophyllide a 8-vinyl-reductase (ferredoxin) [Rhodobacter capsulatus], encoded by bchX (RCAP_rcc00687) + bchY (RCAP_rcc00688) + bchZ (RCAP_rcc00689); cofactors: a [4Fe-4S] iron-sulfur cluster
2. chlorophyllide a + phytyl diphosphate + H+ <=> chlorophyll a + diphosphate (EC 2.5.1.62; RXN1F-66)
   enzyme: chlorophyll synthetase [Avena sativa], encoded by CHLG (Q9M3W5)
   enzyme: chlorophyllide-a:phytyl-diphosphate phytyltransferase [Arabidopsis thaliana], encoded by CHLG (At3g51820)

Genes (5): bciB, bchZ, bchY, bchX, CHLG

Identifier: PWY-7764
Pathway class: Chlorophyll a Biosynthesis
Linked pathways: 3,8-divinyl chlorophyllide a -> 3,8-divinyl-chlorophyllide a biosynthesis I (aerobic, light-dependent); chlorophyll a -> chlorophyll cycle; phytyl diphosphate -> phytyl diphosphate biosynthesis
Expected taxonomic range: Chlorophyta; stramenopiles; Rhodophyta; Cyanobacteriota; Euglenozoa
Key reactions: 3,8-divinyl chlorophyllide a 8-vinyl-reductase (ferredoxin)
